Enam (MGI:MGI:1333772)
GO-CAM causal activity model. Organism: Mus musculus.

Annotated activities:
- Enam acts causally upstream of or within ameloblast differentiation [mutant phenotype: PMID 24603688]
- Enam acts causally upstream of or within positive regulation of enamel mineralization [mutant phenotype: PMID 24603688]
- Enam acts causally upstream of or within amelogenesis [mutant phenotype: PMID 24603688]
- Enam acts causally upstream of or within regulation of cell morphogenesis [mutant phenotype: PMID 24603688]
- Enam acts causally upstream of or within odontogenesis of dentin-containing tooth [mutant phenotype: PMID 15271968]
- Enam acts causally upstream of or within amelogenesis (occurs in incisor) [mutant phenotype: PMID 15649948]
- Enam has structural constituent of tooth enamel [direct assay: PMID 24603688]
Other statements:
- Enam (located in extracellular matrix) [direct assay: PMID 24603688]